# TACI
Class: catalytic receptor
Family: Tumour necrosis factor (TNF) receptor family
Genes: human TNFRSF13B; mouse Tnfrsf13b; rat Tnfrsf13b

Ligands:
1. Endogenous: APRIL [TNFSF13] (human)
2. Endogenous: BAFF [TNFSF13B] (non-selective; human)

Rank order of potency: TRAF2, TRAF5, TRAF6 (Human)